paromamine biosynthesis I

8 reactions in ModelSEED biochemistry, ordered through shared intermediates.

1. D-glucose-6-phosphate phosphate-lyase (2-deoxy-scyllo-inosose-forming) (rxn14008): D-glucose-6-phosphate => Phosphate + 2-Deoxyinosose. EC 4.2.3.-, 4.2.3.124
2. L-glutamine:2-deoxy-scyllo-inosose aminotransferase (rxn15844): L-Glutamine + 2-Deoxyinosose <=> 2-Oxoglutaramate + 2-Deoxy-scyllo-inosamine. EC 2.6.1.-, 2.6.1.100
3. 2-deoxy-scyllo-inosamine:NAD+ oxidoreductase (rxn15846): NAD + 2-Deoxy-scyllo-inosamine <=> NADH + H+ + 2-Deoxy-3-keto-scyllo-inosamine. EC 1.1.1.-, 1.1.1.329; dG'0 2.2 +/- 0.4 kcal/mol (eQuilibrator)
4. L-glutamine:3-amino-2,3-dideoxy-scyllo-inosose aminotransferase (rxn15845): L-Glutamine + 2-Deoxy-3-keto-scyllo-inosamine <=> 2-Oxoglutaramate + 2-Deoxystreptamine. EC 2.6.1.-, 2.6.1.101
5. UDP-N-acetyl-D-glucosamine:2-deoxystreptamine N-acetyl-D-glucosaminyltransferase (rxn15848): UDP-N-acetylglucosamine + 2-Deoxystreptamine <=> UDP + H+ + 2'-N-Acetylparomamine. EC 2.4.1.-, 2.4.1.283
6. 2'-N-acetylparomamine acetylhydrolase (rxn15849): H2O + 2'-N-Acetylparomamine => Acetate + H+ + Paromamine. EC 3.5.1.-, 3.5.1.112
7. 2-deoxy-scyllo-inosamine dehydrogenase (rxn23399): 2-Deoxy-scyllo-inosamine + NAD-P-OR-NOP <=> H+ + 2-Deoxy-3-keto-scyllo-inosamine + NADH-P-OR-NOP. EC 1.1.1.-, 1.1.1.329
8. 2-deoxy-scyllo-inosamine dehydrogenase (rxn37181): NADP + 2-Deoxy-scyllo-inosamine <=> NADPH + H+ + 2-Deoxy-3-keto-scyllo-inosamine. EC 1.1.1.-; dG'0 2.2 +/- 0.4 kcal/mol (eQuilibrator)

Classes: Paromamine Biosynthesis; Antibiotic Biosynthesis; Secondary Metabolite Biosynthesis

Contained in: superpathway of neomycin biosynthesis; kanamycin biosynthesis